Ortholog: nucleophosmin 2
KEGG ortholog K11277
Symbol: NPM2

Functional classification
  KEGG Orthology (KO) > Brite Hierarchies > Protein families: genetic information processing > Chromosome and associated proteins
  Chromosome and associated proteins > Eukaryotic type > Nucleosome assembly factors > Histone chaperones > Nucleoplasmins

Genes in model organisms
  Homo sapiens (human): NPM2
  Mus musculus (house mouse): Npm2
  Rattus norvegicus (rat): Npm2
  Danio rerio (zebrafish): npm2b, npm2a

References
  Platonova O et al. Crystal structure and function of human nucleoplasmin (npm2): a histone chaperone in oocytes and embryos. Biochemistry 50:8078-89 (2011) doi:10.1021/bi2006652
